EC 3.6.4.13: RNA helicase (BRENDA) (part 9 of 13)
Reaction: a nucleoside triphosphate + H2O = a nucleoside diphosphate + phosphate

Localisation:
- AtRH7localizes mainly to the nucleolus and to a minor degree to the nucleoplasm. AtRH7 forms a complex with AtCSP3 mainly in the nucleolus, with a smaller portion in the nucleoplasm; Arabidopsis thaliana [Liu 2016]
- BMV 1a protein accumulates on endoplasmic reticulum membranes of the host cell; Brome mosaic virus [Wang 2005]
- ZmRH3 associates with 50S preribosome particles as well as nucleoids. Enzyme RH3 accumulates in stroma and nucleoids of green tissues, with peak accumulation during chloroplast biogenesis; Zea mays [Asakura 2012]
- enzyme RH3 accumulates in stroma and nucleoids of green tissues, with peak accumulation during chloroplast biogenesis; Arabidopsis thaliana [Asakura 2012]
- the enzyme Lmo1722 is mainly associated with the 50S subunit of the ribosome; Listeria monocytogenes [Netterling 2012]
- upon differentiation DHX9 drastically changes its position within the nucleus, and all cells show DHX9 with an exclusive localization within nucleoli and a weak signal in the rest of nucleoplasm; Mus musculus [Leone 2017]
- chloroplast; Arabidopsis thaliana [Chi 2012, Asakura 2012, Bobik 2017]
- chloroplast (stroma as well as thylakoid membranes); Zea mays [Asakura 2012]
- chloroplast stroma; Zea mays [Asakura 2012]
- chromatin; Mus musculus, Homo sapiens [Giraud 2018]
- chromatoid body; Mus musculus [Sato 2010]
- cytoplasm; Entamoeba histolytica, Mus musculus, Homo sapiens [Lopez-Camarillo 2008, Sato 2010, Chen 2014]
- cytoplasm (BELLE expression in clock neurons and in glial cells in the optic lobe, with a predominantly cytoplasmic localization); Drosophila melanogaster [Cusumano 2019]
- cytoplasm (DDX3 and DDX5 both co-localize in the cytoplasm); Homo sapiens [Choi 2012]
- cytoplasm (p68 shuttles between the nucleus and the cytoplasm. The nucleocytoplasmic shuttling of p68 is mediated by two nuclear localization signal and two nuclear exporting signal sequence elements. p68 shuttles via a classical RanGTPase dependent pathway); Mus musculus [Wang 2009b]
- cytoplasm (primarily); Mus musculus [Nicklas 2015]
- cytoplasm (while being mainly found in the nucleus, enzyme RHA can shuttle back and forth between the nucleus and the cytoplasm); Homo sapiens [Xing 2014]
- cytosol; Synechocystis sp. [Sireesha 2012]
- membrane; Hepacivirus C [Borowski 2008]
- mitochondrion; Mus musculus, Neurospora crassa [Paul 2010, Leitao 2015]
- nucleolus; Arabidopsis thaliana, Mus musculus [Liu 2016, Szappanos 2018]
- nucleolus (accumulation of DHX9 in nucleoli and its association with rRNA genes only upon ESC); Mus musculus [Leone 2017]
- nucleoplasm; Arabidopsis thaliana [Liu 2016]
- nucleus; Entamoeba histolytica, Homo sapiens, Mus musculus, Saccharomyces cerevisiae, Drosophila melanogaster [Lopez-Camarillo 2008, Flores-Rozas 1993, Sato 2010, Absmeier 2016, Cusumano 2019, De 2015]
- nucleus (DDX5 is shutteld into the nucleus by DDX3); Homo sapiens [Choi 2012]
- nucleus (p68 predominately localizes in the cell nucleus); Mus musculus [Wang 2009b]
- nucleus (the GFP-DBP2 gene product, transiently expressed in HeLa cells, is localized in the nucleus); Homo sapiens [Imamura 1998]
- nucleus (while being mainly found in the nucleus, enzyme RHA can shuttle back and forth between the nucleus and the cytoplasm); Homo sapiens [Xing 2014]
- ribosome; Escherichia coli, Mus musculus, Danio rerio [Moore 2017, Leone 2017, Bennett 2018]
- spindle (Vasa associates with the spindle and the separating sister chromatids at metaphase, and then disappears after telophase); Strongylocentrotus purpuratus, Lytechinus variegatus, Patiria miniata [Yajima 2011]
- thylakoid membrane; Zea mays [Asakura 2012]

Source tissue:
- BELLE localizes in the visual system of Drosophila melanogaster. BELLE expression in clock neurons and in glial cells in the optic lobe, with a predominantly cytoplasmic localization. BELLE may be located in epithelial glia in the lamina. No significant protein oscillation in the fly head. Expression analysis of wild-type and mutant enzymes, overview; Drosophila melanogaster [Cusumano 2019]
- DHX9 is expressed in both ESCs and differentiated cells, the latter showing a slight increase at mRNA and protein levels; Mus musculus [Leone 2017]
- enzyme RH3 accumulates in stroma and nucleoids of green tissues, with peak accumulation during chloroplast biogenesis; Zea mays [Asakura 2012]
- enzyme RH3 accumulates in stroma and nucleoids of green tissues, with peak accumulation during chloroplast biogenesis. No enzyme activity in stems or roots of seedlings; Arabidopsis thaliana [Asakura 2012]
- expression pattern of ATRH7 in different tissues, overview. Enzyme AtRH7 is expressed ubiquitously and its levels of the expression are higher in rapidly growing tissues, including the young rosette leaves, the lateral roots, and the root tips, while comparatively weaker activity is also detected in other parts of the plants; Arabidopsis thaliana [Liu 2016]
- hel-1 tissue expression patterns, overview; Caenorhabditis elegans [Seo 2015]
- presence of BmL3-helicase in various life stages of Brugia malayi; Brugia malayi [Singh 2009]
- the protein is expressed in all tissues; Homo sapiens [Abdelhaleem 2005]
- the virus is propagated in yeast cells; Brome mosaic virus [Wang 2005]
- vasa (DDX4) mRNA and protein are abundantly and specifically expressed in germ cells in both sexes throughout development; Homo sapiens [Abdelhaleem 2005]
- blastomere; Schmidtea polychroa [Solana 2009]
- blastomere (present in all blastomeres of the early embryo); Strongylocentrotus purpuratus, Lytechinus variegatus, Patiria miniata [Yajima 2011]
- brain; Mus musculus [Paul 2010, Nicklas 2015]
- brain (DDX17 transcripts are abundant in rat brains in early embryonic stages and becomes downregulated in late post-natal and adults, suggesting involvement during neuronal differentiation during development of the central nervous system); Mus musculus [Abdelhaleem 2005]
- brain (localization of GFP-tagged enzyme BELLE in fly brain); Drosophila melanogaster [Cusumano 2019]
- branchial arch; Xenopus laevis [Wilson 2010]
- breast cancer cell; Homo sapiens [Giraud 2018]
- breast cancer cell (deregulated expression of p68 in breast cancer. The DDX5 locus is consistently strengthened in breast cancer and is usually overexpressed in association with ERBB2. Various breast cancer cell lines exhibit different dependence on DDX5 expression); Homo sapiens [Hashemi 2019]
- bud; Arabidopsis thaliana [Liu 2016]
- Calu-3 cell; Homo sapiens [Chen 2014]
- carcinoma cell (p68 is highly expressed in several carcinomas, such as breast, prostate, and colon); Homo sapiens [Hashemi 2019]
- cauline leaf; Arabidopsis thaliana [Liu 2016]
- central nervous system; Xenopus laevis [Wilson 2010]
- colorectal cancer cell; Homo sapiens [Giraud 2018]
- EFM-19 cell; Homo sapiens [Hashemi 2019]
- embryo; Xenopus laevis, Danio rerio [Wilson 2010, Bennett 2018]
- embryo (expressed in blastomeres and embryonic cells in planarian embryonic development); Schmidtea polychroa [Solana 2009]
- embryonic fibroblast (MEF, from female and male mice); Mus musculus [Szappanos 2018]
- eye (in the ciliary marginal zone adjacent to the neural retina and within the lens epithelium, present in the anterior eye during fibroblast growth factor 2 (FGF2)-mediated retinal regeneration. Ddx39 message is restricted to a subpopulation of proliferating cells in the developing and regenerating optic cup); Xenopus laevis [Wilson 2010]
- fibroblast; Mus musculus [Leone 2017]
- fibroblast (fetal lung fibroblasts); Homo sapiens [Hashemi 2019]
- flower; Arabidopsis thaliana [Chi 2012, Asakura 2012, Liu 2016]
- germ cell (high level of expression in male germ cells); Mus musculus [Abdelhaleem 2005]
- glial cell (epithelial); Drosophila melanogaster [Cusumano 2019]
- HEK-293T cell; Homo sapiens [Tang 2009]
- HeLa cell; Homo sapiens [Lee 1992, Flores-Rozas 1993, Tang 2009, De 2015]
- hematopoietic cell; Mus musculus [Szappanos 2018]
- intestine; Caenorhabditis elegans [Seo 2015]
- larva; Brugia malayi, Danio rerio [Singh 2009, Bennett 2018]
- leaf; Arabidopsis thaliana [Xu 2011, Chi 2012, Bobik 2017]
- leaf (AtRH3 is predominantly expressed in young leaves, peaking in 2-week-old seedlings and decreasing to very low levels in older leaf tissue); Arabidopsis thaliana [Asakura 2012]
- leaf (the enzyme abundance is high in the sink-source transition zone of developing maize leaves, coincident with the plastid biogenesis machinery); Zea mays [Asakura 2012]
- Leydig cell; Rattus norvegicus, Mus musculus, Homo sapiens [Abdelhaleem 2005]
- Leydig cell (the 1 kb fragment (5' to the ATG codon) of GRTH gene contains sequences for androgen regulation of its expression in Leydig cells); Mus musculus [Tsai-Morris 2010]
- limb (developing limb buds at stages 4855); Xenopus laevis [Wilson 2010]
- liver (low expression level); Mus musculus [Paul 2010]
- macrophage; Mus musculus [Szappanos 2018]
- MDA-MB-231 cell; Homo sapiens [Hashemi 2019]
- MDA-MB-453 cell; Homo sapiens [Hashemi 2019]
- melanoma cell; Homo sapiens [Hashemi 2019]
- mesenchyme (facial mesenchyme); Xenopus laevis [Wilson 2010]
- muscle; Mus musculus [Paul 2010]
- muscle fibre; Mus musculus, Homo sapiens [Giraud 2018]
- myoblast; Mus musculus [Giraud 2018]
- neural stem cell (TRIM32, DDX6 and Ago2 colocalize); Mus musculus [Nicklas 2015]
- neural tube (Ddx39 is present in the ventricular region of the developing neural tube up to and including stage 48); Xenopus laevis [Wilson 2010]
- neuroblastoma cell; Mus musculus, Homo sapiens [Giraud 2018]
- neuron; Caenorhabditis elegans [Seo 2015]
- neuron (in clock neurons, BELLE is expressed in either the small or the large ventral lateral neurons (s-LNvs and l-LNvs respectively)); Drosophila melanogaster [Cusumano 2019]
- NIH-3T3 cell; Mus musculus [Wang 2009b, Leone 2017]
- non-small cell lung cancer cell; Homo sapiens [Giraud 2018]
- osteoblast; Mus musculus [Giraud 2018]
- otic vesicle (Ddx39 message is restricted to a subpopulation of proliferating cells in the developing and regenerating optic cup); Xenopus laevis [Wilson 2010]
- ovary; Drosophila melanogaster [Cusumano 2019]
- reticulocyte; Oryctolagus cuniculus [Rogers 2001]
- root; Arabidopsis thaliana [Xu 2011, Chi 2012, Liu 2016]
- rosette leaf; Arabidopsis thaliana [Liu 2016]
- seedling; Arabidopsis thaliana [Xu 2011, Asakura 2012, Liu 2016]
- seedling (VrRH1 may play a role in the viability of mung bean seeds); Vigna radiata var. radiata [Li 2001]
- shoot; Arabidopsis thaliana [Liu 2016]
- silique; Arabidopsis thaliana [Chi 2012, Asakura 2012, Liu 2016]
- SK-BR-3 cell; Homo sapiens [Hashemi 2019]
- SK-MEL-28 cell; Homo sapiens [Hashemi 2019]
- skeletal muscle; Danio rerio [Bennett 2018]
- spermatid; Rattus norvegicus, Mus musculus, Homo sapiens, Schmidtea polychroa [Abdelhaleem 2005, Solana 2009]
- spermatid (GRTH resides in the nucleus, cytoplasm and chromatoid body of round spermatids); Mus musculus [Sato 2010]
- spermatocyte; Rattus norvegicus, Mus musculus, Homo sapiens, Schmidtea polychroa [Abdelhaleem 2005, Solana 2009]
- spermatogonium; Schmidtea polychroa [Solana 2009]
- spleen; Mus musculus [Paul 2010]
- stem; Arabidopsis thaliana [Chi 2012, Liu 2016]
- SW-480 cell; Homo sapiens [Carter 2010]
- SW-620 cell; Homo sapiens [Carter 2010]
- testis; Drosophila melanogaster [Cusumano 2019]
- testis (GRTH is a negative regulator of apoptosis in spermatocytes and promotes the progress of spermatogenesis); Homo sapiens [Gutti 2008]
- testis (expression is restricted to the male germ cell line); Homo sapiens [Abdelhaleem 2005]
- testis (high expression level); Mus musculus [Paul 2010]
- testis (highly expressed in); Rattus norvegicus, Mus musculus, Homo sapiens [Abdelhaleem 2005]
- testis (the expression of GRTH in testicular cells is differentially regulated by its 5' flanking sequence); Mus musculus [Tsai-Morris 2010]
- thymus; Mus musculus [Paul 2010]
- trophozoite; Entamoeba histolytica [Lopez-Camarillo 2008]
- WI-38 cell; Homo sapiens [Hashemi 2019]
- ZR-75-1 cell; Homo sapiens [Hashemi 2019]

Post-translational modification:
- acetylation (P68 may undergo various modifications such as ubiquitylation, sumoylation, and acetylation); Homo sapiens [Hashemi 2019]
- phosphoprotein (helicase activity of DDX5 is regulated by phosphorylation and calmodulin binding); Rattus norvegicus, Mus musculus, Homo sapiens [Abdelhaleem 2005]
- phosphoprotein (phosphorylation at serine/threonine residues of both DDX3 and DDX5 affect the protein-protein interaction. During the G2/M phase, phosphorylation of DDX3 is decreased, whereas, the phosphorylation of DDX5 is, compared with the G1/S phase); Homo sapiens [Choi 2012]
- phosphoprotein (phosphorylation of p68 RNA helicase at Y593 upregulates transcription of the Snail1 gene); Homo sapiens [Carter 2010]
- phosphoprotein (phosphorylation of tyrosine in p68 enhances cell transformation and cancer cell migration. The Y593 phosphorylation of p68 promotes the detachment of histone deacetylase (HDAC) 1 from the Snail1 promoter, which leads to the expression of Snail1. The phosphorylation of particular sites (such as Y593 and Y595 induced by PDGF) in p68 can attenuate resistance to TRAIL-induced apoptosis. The phosphorylated p68 exerts a definite protective effect on the activities of cancer cells. Phosphorylated p68 can enter the cytoplasm, which leads to its interaction with beta-catenin and displacment of axin); Homo sapiens [Hashemi 2019]
- proteolytic modification (enzyme contains a 58-amino acid transit peptide that is predicted to be targeted to the chloroplast); Arabidopsis thaliana [Chi 2012]
- sumoylation (P68 may undergo various modifications such as ubiquitylation, sumoylation, and acetylation. P68 may be sumoylated on site K53 residue, which may be associated with transcriptional coactivation); Homo sapiens [Hashemi 2019]
- ubiquitination (P68 may undergo various modifications such as ubiquitylation, sumoylation, and acetylation); Homo sapiens [Hashemi 2019]

Variants:
- an NS3 mutant, that is deficient in RNA binding and its associated RSS activity, is inactive in complementing the RNA silencing suppressor function of the Tat protein of Human immunodeficiency virus type 1; Rice hoja blanca tenuivirus [Schnettler 2009]
- construction of FRH truncated variants beginning at residue 100 or 114 (FRH-DELTA100 or FRHDELTA114); Neurospora crassa [Conrad 2016]
- construction of PCR-generated truncated fragments of cshA, including the ATPase and the helicase domains and ending in a stop codon. Genes more abundant in the wild-type than in the cshA mutant upon MazFsa expression, overview. Mutation of cshA affects growth and cell viability; Staphylococcus aureus [Kim 2016]
- construction of an deletion mutant DELTAdeaD; Pseudomonas aeruginosa [Intile 2015]
- construction of double knockdown mutant rh3-4/clpr2-1, chloroplast rps12-int1 splicing defects in mutant rh3-4; Arabidopsis thaliana [Asakura 2012]
- construction of the NS3-4A mutant affected in its acidic domain, the mutant shows altered RNA binding and increased ATPase activity, kinetics, overview; Hepacivirus C [Beran 2009]
- ddx27 mutant zebrafish show skeletal muscle abnormalities. Overexpression of human DDX27 mRNA results in a significant decrease in mutant zebrafish phenotype; Danio rerio [Bennett 2018]
- depletion of the enzyme gene expression by RNAi in both glia and clock neurons, knockdown of belle with the pan-glial driver repo-Gal4 and lama-Gal4, a driver for glial precursor cells, lamina precursor cells and lamina neurons. The belEY08943 mutant exhibits a less striking phenotype: a significant difference was observed in the PDF positive s-LNvs only in constant darkness, where the oscillation of PER is 4 h delayed compared to control, similarly to what described in belcap-1 flies. Both belle mutants are characterized by a reduction in the number of l-LNvs: a high percentage of brains, in fact, presented three neurons instead of the canonical four (83.93, 76.28, and 6.78% in bel cap-1, bel EY08943, and white 1118, respectively). In contrast, RNAi against belle in the photoreceptor cells (GMR-Gal4 and ninaE-Gal4) does not affect either vitality or behavior. Locomotor activity of belle knockdown flies under different conditions, overview; Drosophila melanogaster [Cusumano 2019]
- design of a mutant of Prp43 which allows us to trap the closed conformation by the introduction of an internal disulfide bond (ctPrp43-IDSB). For this purpose, one cysteine is introduced into the RecA1 domain and another one into the ratchet-like domain at exposed positions to maximize the number of formed disulfide bonds. The wild-type protein contains nine cysteines, the ctPrp43-IDSB mutant two additional ones, the majority of ctPrp43-IDSB exhibits the internal disulfide bridge. Prp43 trapped in the closed conformation is impaired in its helicase activity. The intrinsic ATPase activity of ctPrp43-IDSB is similar to the one determined for wild-type ctPrp43. ctPrp43-IDSB is also stimulated by ctPfa1-GP and by U16-RNA in the presence of the ctPfa1-GP, but in the contrast to wild-type Prp43 also just by U16-RNA. Prp43 in the trapped closed conformation appears to be more prone for the stimulation of the ATPase. Conformational rearrangements at the helicase core, structure analysis, overview; Thermochaetoides thermophila [Tauchert 2017]
- enzyme inhibition by siRNA; Homo sapiens [Guo 2015]
- enzyme knockout using two DDX21 siRNAs; Homo sapiens [Chen 2014]
- for the truncated NS3 helicase domain both NTPase and helicase activities are up-regulated by NS5B, for the full-length NS3, the NTPase activity, but not the helicase activity, is stimulated by NS5B, specific interaction between NS3 and NS5B; Classical swine fever virus [Wen 2009]
- generation of Ddx3xfl/fl mice, analysis of DDX3X and DDX3Y activity in fibroblasts from gene-targeted mice. Mouse embryonic fibroblasts (MEFs) derived from female Ddx3xfl/fl CreERT2 mice are treated with 4-OHT to delete Ddx3x. Innate immunity of DDX3X-deficient cells and of Ddx3xfl/y Vav-iCre mice is analyzed, overview. Mice lacking DDX3X in hematopoietic cells have reduced numbers of lymphocytes and natural killer cells. Mice lacking DDX3X in the hematopoietic system produce reduced amounts of serum IL-12 and IFNgamma after Listeria monocytogenes infection compromising the immune response of macrophages; Mus musculus [Szappanos 2018]
- generation of RH7 knockout mutant lines, several morphological alterations such as disturbed vein pattern, pointed first true leaves, and short roots, which resemble ribosome-related mutants of Arabidopsis thaliana, phenotype analysis of rh7-5 and rh7-8 mutants under 22°C, overview. Knockout mutants of AtRH7 display several morphological alterations during vegetative and reproductive growth. In addition, the mutants exhibit severe defects in germination and leaf development under long-term low temperature conditions. Accumulation of rRNA precursors in rh7 mutant plants corroborate the hypothesis that AtRH7 affects ribosome biogenesis. AtRH7 mutations affect ribosomal RNA biogenesis in the nucleolus; Arabidopsis thaliana [Liu 2016]
- generation of codon-optimized DNA fragments encoding selected regions of hBrr2; Homo sapiens [Absmeier 2017]
- generation of the DELTAUPF1_1x02loop and UPF1_1DELTACHx02loop mutants, and of truncation mutant UPF1_2DELTACH; Homo sapiens [Gowravaram 2018]
- in order to increase the peptide linker region length, a 23 amino acid residue polypeptide with a composition of NASSGSSASSPSASNSPGANGSS was inserted between the native interdomain region's Ala and Thr residues. The sequence of the new extended interdomain linker is PANSSIANASSGSSASSPSASNSPGANGSSTLEAE. This peptide sequence is chosen because it has similar structural and dynamic properties to the native interdomain region, and both the designed and the native interdomain linker are predicted to form a flexible and unstructured region. In addition, since DbpA is purified as a native protein, small and polar amino acids, which promote peptide solubility, are placed into the polypeptide insert to discourage the aggregation of extended DbpA and its partition into inclusion bodies. The new interdomain linker is not digested by the Escherichia coli proteolytic enzymes and the extended DbpA is expressed as an intact and soluble protein. Breaking the sequence of the interdomain peptide linker and inserting the 23 amino acids peptide segment causes a decrease in binding affinity, likely as a consequence of formation of non-native interaction between the insert peptide and the RNA molecule or other regions of the protein and not a consequence of disrupting native interactions between the DbpA RNA binding domain and the interdomain linker. The peptide extension is not effecting the formation of the proper ATP pocket, but the ATP turnover rate is affected by the peptide extension. Although the ATP turnover of the extended DbpA is reduced when compared to wild-type DbpA, extended DbpA is a much more efficient enzyme than many members of DEAD-box family of proteins. The reduction on the ATP turnover of the extended DbpA is a consequence of its decrease in binding affinity for RNA. The extension of the interdomain linker region has no effect on the ability of DbpA to perform its helicase function. Thus, the physical connection of DbpA RNA binding domain to the catalytic core is unimportant for the helicase activity of DbpA, suggesting the DbpA protein is a region-specific enzyme, which would unwind any double-helix substrate near hairpin 92; Escherichia coli [Moore 2017]
- isolation of the catalytically active helicase core DHX8DELTA547 enzyme fragment. The structure of DHX8DELTA547 reveals flexibility in the DEAH motif. The two DHX8DELTA547-ADP structures reveal a domain organisation very similar to that of other DEAH-box helicases. DHX8DELTA547 adopts a pyramidal-like structure with the two N-terminal RecA domains and the C-terminal ratchet-like and OB-fold domains on opposite sides of the putative DHX8 RNA-binding tunnel, and the C- and N-terminal domains connected by the WH domain. Comparison of kinetics of wild-type full-length enzyme and truncated mutant, overview; Homo sapiens [Felisberto-Rodrigues 2019]
- knockdown of hel-1 specifically decreases daf-2(-)-mediated longevity in an RNAi-hypersensitive rrf-3(pk1426) mutant background. hel-1 RNAi has a robust and specific effect on the longevity of daf-2 mutants. Resistance to heat stress is not affected by hel-1 mutations or RNAi, effects of hel-1 RNAi and hel-1 mutations on resistance to pathogenic bacteria (Pseudomonas aeruginosa, PA14) and oxidative stress are variable; Caenorhabditis elegans [Seo 2015]
- knockout of enzyme Lmo1722 decreases the number of mature 70S ribosomes at low temperatures and decreases Listeria monocytogenes motility by downregulating flaA expression; Listeria monocytogenes [Netterling 2012]
- mutagenesis of conserved p54 helicase motifs activates translation in the tethered function assay, reduces accumulation of p54 in P-bodies in HeLa cells, and inhibits its capacity to assemble P-bodies in p54-depleted cells; Homo sapiens [Minshall 2009]
- plasmids and siRNAs are transfected in HEK-293T cells using calcium phosphate protocol. NIH 3T3 mouse fibroblasts, U2OS, and murine embryonic stem cells are transfected with the siRNA, siRNA-mediated depletions and synthetic RNA levels are monitored by quantitative RT-PCR expression analysis 3-4 days post transfection; Mus musculus [Leone 2017]
- recombinant RHA domains are evaluated for binding activity to post-transcriptional control element (PCE) in comparison with nonfunctional PCE and generic control double-stranded RNAs (dsRNAs). N-terminal domain exhibits higher binding affinity for PCE than for nonfunctional mutant RNA or control dsRNA. Highly conserved surface-exposed lysine residues are required for selective interaction with PCE RNA. In cells, the N-terminal domain directs interaction with PCE, mRNA and its exogenous expression blocks the translation activity of endogenous RHA; Homo sapiens [Ranji 2011]

References:
[Wang 2005] Wang, X.; Lee, W.M.; Watanabe, T.; Schwartz, M.; Janda, M.; Ahlquist, P. Brome mosaic virus 1a nucleoside triphosphatase/helicase domain plays crucial roles in recruiting RNA replication templates (2005), J. Virol., 79, 13747-13758.
[Abdelhaleem 2005] Abdelhaleem, M. RNA helicases: regulators of differentiation (2005), Clin. Biochem., 38, 499-503.
[Lopez-Camarillo 2008] Lopez-Camarillo, C.; de la Luz Garcํa-Hernandez, M.; Marchat, L.A.; Luna-Arias, J.P.; Hernandez de la Cruz, O.; Mendoza, L.; Orozco, E. Entamoeba histolytica EhDEAD1 is a conserved DEAD-box RNA helicase with ATPase and ATP-dependent RNA unwinding activities (2008), Gene, 15, 19-31.
[Lee 1992] Lee, C.G.; Hurwitz, J. A new RNA helicase isolated from HeLa cells that catalytically translocates in the 3' to 5' direction. (1992), J. Biol. Chem., 267, 4398-4407.
[Flores-Rozas 1993] Flores-Rozas, H.; Hurwitz, J. Characterization of a new RNA helicase from nuclear extracts of HeLa cells which translocates in the 5' to 3' direction. (1993), J. Biol. Chem., 268, 21372-21383.
[Rogers 2001] Rogers, G.W.Jr.; Lima, W.F.; Merrick, W.C. Further characterization of the helicase activity of eIF4A. Substrate specificity (2001), J. Biol. Chem., 276, 12598-12608.
[Gutti 2008] Gutti, R.K.; Tsai-Morris, C.H.; Dufau, M.L. Gonadotropin-regulated testicular helicase (DDX25), an essential regulator of spermatogenesis, prevents testicular germ cell apoptosis (2008), J. Biol. Chem., 283, 17055-17064.
[Imamura 1998] Imamura, O.; Saiki, K.; Tani, T.; Ohshima, Y.; Sugawara, M.; Furuichi. Y. Cloning and characterization of a human DEAH-box RNA helicase, a functional homolog of fission yeast Cdc28/Prp8 (1998), Nucleic Acids Res., 26, 2063-2068.
[Singh 2009] Singh, M.; Srivastava, K.K.; Bhattacharya, S.M. Molecular cloning and characterization of a novel immunoreactive ATPase/RNA helicase in human filarial parasite Brugia malayi (2009), Parasitol. Res., 104, 753-761.
[Li 2001] Li, S.C.; Chung, M.C.; Chen, C.S. Cloning and characterization of a DEAD box RNA helicase from the viable seedlings of aged mung bean (2001), Plant Mol. Biol., 47, 761-770.
[Wen 2009] Wen, G.; Xue, J.; Shen, Y.; Zhang, C.; Pan, Z. Characterization of classical swine fever virus (CSFV) nonstructural protein 3 (NS3) helicase activity and its modulation by CSFV RNA-dependent RNA polymerase (2009), Virus Res., 141, 63-70.
[Borowski 2008] Borowski, P.; Heising, M.V.; Miranda, I.B.; Liao, C.L.; Choe, J.; Baier, A. Viral NS3 helicase activity is inhibited by peptides reproducing the Arg-rich conserved motif of the enzyme (motif VI) (2008), Biochem. Pharmacol., 76, 28-38.
[Schnettler 2009] Schnettler, E.; de Vries, W.; Hemmes, H.; Haasnoot, J.; Kormelink, R.; Goldbach, R.; Berkhout, B. The NS3 protein of rice hoja blanca virus complements the RNAi suppressor function of HIV-1 Tat (2009), EMBO Rep., 10, 258-263.
[Beran 2009] Beran, R.K.; Lindenbach, B.D.; Pyle, A.M. The NS4A protein of hepatitis C virus promotes RNA-coupled ATP hydrolysis by the NS3 helicase (2009), J. Virol., 83, 3268-3275.
[Tang 2009] Tang, W.; You, W.; Shi, F.; Qi, T.; Wang, L.; Djouder, Z.; Liu, W.; Zeng, X. RNA helicase A acts as a bridging factor linking nuclear beta-actin with RNA polymerase II (2009), Biochem. J., 420, 421-428.
[Sato 2010] Sato, H.; Tsai-Morris, C.H.; Dufau, M.L. Relevance of gonadotropin-regulated testicular RNA helicase (GRTH/DDX25) in the structural integrity of the chromatoid body during spermatogenesis (2010), Biochim. Biophys. Acta, 1803, 534-543.
[Wang 2009b] Wang, H.; Gao, X.; Huang, Y.; Yang, J.; Liu, Z.R. P68 RNA helicase is a nucleocytoplasmic shuttling protein (2009), Cell Res., 19, 1388-1400.
[Wilson 2010] Wilson, J.M.; Martinez-De Luna, R.I.; El Hodiri, H.M.; Smith, R.; King, M.W.; Mescher, A.L.; Neff, A.W.; Belecky-Adams, T.L. RNA helicase Ddx39 is expressed in the developing central nervous system, limb, otic vesicle, branchial arches and facial mesenchyme of Xenopus laevis (2010), Gene Expr. Patterns, 10, 44-52.
[Solana 2009] Solana, J.; Romero, R. SpolvlgA is a DDX3/PL10-related DEAD-box RNA helicase expressed in blastomeres and embryonic cells in planarian embryonic development (2009), Int. J. Biol. Sci., 5, 64-73.
[Tsai-Morris 2010] Tsai-Morris, C.H.; Sheng, Y.; Gutti, R.; Li, J.; Pickel, J.; Dufau, M.L. Gonadotropin-regulated testicular RNA helicase (GRTH/DDX25) gene: cell-specific expression and transcriptional regulation by androgen in transgenic mouse testis (2010), J. Cell. Biochem., 109, 1142-1147.
[Minshall 2009] Minshall, N.; Kress, M.; Weil, D.; Standart, N. Role of p54 RNA helicase activity and its C-terminal domain in translational repression, P-body localization and assembly (2009), Mol. Biol. Cell, 20, 2464-2472.
[Carter 2010] Carter, C.L.; Lin, C.; Liu, C.Y.; Yang, L.; Liu, Z.R. Phosphorylated p68 RNA helicase activates Snail1 transcription by promoting HDAC1 dissociation from the Snail1 promoter (2010), Oncogene, 29, 5427-5436.
[Paul 2010] Paul, E.; Kielbasinski, M.; Sedivy, J.M.; Murga-Zamalloa, C.; Khanna, H.; Klysik, J.E. Widespread expression of the Supv3L1 mitochondrial RNA helicase in the mouse (2010), Transgenic Res., 19, 691-701.
[Sireesha 2012] Sireesha, K.; Radharani, B.; Krishna, P.S.; Sreedhar, N.; Subramanyam, R.; Mohanty, P.; Prakash, J.S. RNA helicase, CrhR is indispensable for the energy redistribution and the regulation of photosystem stoichiometry at low temperature in Synechocystis sp. PCC6803 (2012), Biochim. Biophys. Acta, 1817, 1525-1536.
[Yajima 2011] Yajima, M.; Wessel, G.M. The DEAD-box RNA helicase Vasa functions in embryonic mitotic progression in the sea urchin (2011), Development, 138, 2217-2222.
[Xu 2011] Xu, R.R.; Qi, S.D.; Lu, L.T.; Chen, C.T.; Wu, C.A.; Zheng, C.C. A DExD/H box RNA helicase is important for K+ deprivation responses and tolerance in Arabidopsis thaliana (2011), FEBS J., 278, 2296-2306.
[Ranji 2011] Ranji, A.; Shkriabai, N.; Kvaratskhelia, M.; Musier-Forsyth, K.; Boris-Lawrie, K. Features of double-stranded RNA-binding domains of RNA helicase A are necessary for selective recognition and translation of complex mRNAs (2011), J. Biol. Chem., 286, 5328-5337.
[Choi 2012] Choi, Y.J.; Lee, S.G. The DEAD-box RNA helicase DDX3 interacts with DDX5, co-localizes with it in the cytoplasm during the G2/M phase of the cycle, and affects its shuttling during mRNP export (2012), J. Cell. Biochem., 113, 985-996.
[Chi 2012] Chi, W.; He, B.; Mao, J.; Li, Q.; Ma, J.; Ji, D.; Zou, M.; Zhang, L. The function of RH22, a DEAD RNA helicase, in the biogenesis of the 50S ribosomal subunits of Arabidopsis chloroplasts (2012), Plant Physiol., 158, 693-707.
[Xing 2014] Xing, L.; Niu, M.; Zhao, X.; Kleiman, L. Different activities of the conserved lysine residues in the double-stranded RNA binding domains of RNA helicase A in vitro and in the cell (2014), Biochim. Biophys. Acta, 1840, 2234-2243.
[Chen 2014] Chen, G.; Liu, C.H.; Zhou, L.; Krug, R.M. Cellular DDX21 RNA helicase inhibits influenza A virus replication but is counteracted by the viral NS1 protein (2014), Cell Host Microbe, 15, 484-493.
[Leitao 2015] Leitao, A.L.; Costa, M.C.; Enguita, F.J. Unzippers, resolvers and sensors: a structural and functional biochemistry tale of RNA helicases (2015), Int. J. Mol. Sci., 16, 2269-2293.
[Netterling 2012] Netterling, S.; Vaitkevicius, K.; Nord, S.; Johansson, J. A Listeria monocytogenes RNA helicase essential for growth and ribosomal maturation at low temperatures uses its C terminus for appropriate interaction with the ribosome (2012), J. Bacteriol., 194, 4377-4385.
[Guo 2015] Guo, M.; Hundseth, K.; Ding, H.; Vidhyasagar, V.; Inoue, A.; Nguyen, C.H.; Zain, R.; Lee, J.S.; Wu, Y. A distinct triplex DNA unwinding activity of ChlR1 helicase (2015), J. Biol. Chem., 290, 5174-5189.
[Nicklas 2015] Nicklas, S.; Okawa, S.; Hillje, A.L.; Gonzalez-Cano, L.; Del Sol, A.; Schwamborn, J.C. The RNA helicase DDX6 regulates cell-fate specification in neural stem cells via miRNAs (2015), Nucleic Acids Res., 43, 2638-2654.
[Asakura 2012] Asakura, Y.; Galarneau, E.; Watkins, K.P.; Barkan, A.; van Wijk, K.J. Chloroplast RH3 DEAD box RNA helicases in maize and Arabidopsis function in splicing of specific group II introns and affect chloroplast ribosome biogenesis (2012), Plant Physiol., 159, 961-974.
[Seo 2015] Seo, M.; Seo, K.; Hwang, W.; Koo, H.J.; Hahm, J.H.; Yang, J.S.; Han, S.K.; Hwang, D.; Kim, S.; Jang, S.K.; Lee, Y.; Nam, H.G.; Lee, S.J. RNA helicase HEL-1 promotes longevity by specifically activating DAF-16/FOXO transcription factor signaling in Caenorhabditis elegans (2015), Proc. Natl. Acad. Sci. USA, 112, E4246-E4255.
[Felisberto-Rodrigues 2019] Felisberto-Rodrigues, C.; Thomas, J.C.; McAndrew, C.; Le Bihan, Y.V.; Burke, R.; Workman, P.; van Montfort, R.L.M. Structural and functional characterisation of human RNA helicase DHX8 provides insights into the mechanism of RNA-stimulated ADP release (2019), Biochem. J., 476, 2521-2543 .
[Moore 2017] Moore, A.F.; Gentry, R.C.; Koculi, E. DbpA is a region-specific RNA helicase (2017), Biopolymers, 107, e23001 .
[Giraud 2018] Giraud, G.; Terrone, S.; Bourgeois, C.F. Functions of DEAD box RNA helicases DDX5 and DDX17 in chromatin organization and transcriptional regulation (2018), BMB Rep., 51, 613-622 .
[Absmeier 2016] Absmeier, E.; Santos, K.F.; Wahl, M.C. Functions and regulation of the Brr2 RNA helicase during splicing (2016), Cell Cycle, 15, 3362-3377 .
[Absmeier 2017] Absmeier, E.; Becke, C.; Wollenhaupt, J.; Santos, K.F.; Wahl, M.C. Interplay of cis- and trans-regulatory mechanisms in the spliceosomal RNA helicase Brr2 (2017), Cell Cycle, 16, 100-112 .
[Tauchert 2017] Tauchert, M.J.; Fourmann, J.B.; Luehrmann, R.; Ficner, R. Structural insights into the mechanism of the DEAH-box RNA helicase Prp43 (2017), eLife, 6, e21510 .
[Conrad 2016] Conrad, K.S.; Hurley, J.M.; Widom, J.; Ringelberg, C.S.; Loros, J.J.; Dunlap, J.C.; Crane, B.R. Structure of the frequency-interacting RNA helicase a protein interaction hub for the circadian clock (2016), EMBO J., 35, 1707-1719 .
[Leone 2017] Leone, S.; Baer, D.; Slabber, C.F.; Dalcher, D.; Santoro, R. The RNA helicase DHX9 establishes nucleolar heterochromatin, and this activity is required for embryonic stem cell differentiation (2017), EMBO Rep., 18, 1248-1262 .
[Cusumano 2019] Cusumano, P.; Damulewicz, M.; Carbognin, E.; Caccin, L.; Puricella, A.; Specchia, V.; Bozzetti, M.P.; Costa, R.; Mazzotta, G.M. The RNA helicase BELLE is involved in circadian rhythmicity and in transposons regulation in Drosophila melanogaster (2019), Front. Physiol., 10, 133 .
[Kim 2016] Kim, S.; Corvaglia, A.R.; Leo, S.; Cheung, A.; Francois, P. Characterization of RNA helicase CshA and its role in protecting mRNAs and small RNAs of Staphylococcus aureus strain Newman (2016), Infect. Immun., 84, 833-844 .
[Intile 2015] Intile, P.J.; Balzer, G.J.; Wolfgang, M.C.; Yahr, T.L. The RNA helicase DeaD stimulates ExsA translation to promote expression of the Pseudomonas aeruginosa type III secretion system (2015), J. Bacteriol., 197, 2664-2674 .
[Hashemi 2019] Hashemi, V.; Masjedi, A.; Hazhir-Karzar, B.; Tanomand, A.; Shotorbani, S.S.; Hojjat-Farsangi, M.; Ghalamfarsa, G.; Azizi, G.; Anvari, E.; Baradaran, B.; Jadidi-Niaragh, F. The role of DEAD-box RNA helicase p68 (DDX5) in the development and treatment of breast cancer (2019), J. Cell. Physiol., 234, 5478-5487 .
[De 2015] De, I.; Bessonov, S.; Hofele, R.; dos Santos, K.; Will, C.L.; Urlaub, H.; Luehrmann, R.; Pena, V. The RNA helicase Aquarius exhibits structural adaptations mediating its recruitment to spliceosomes (2015), Nat. Struct. Mol. Biol., 22, 138-144 .
[Gowravaram 2018] Gowravaram, M.; Bonneau, F.; Kanaan, J.; Maciej, V.D.; Fiorini, F.; Raj, S.; Croquette, V.; Le Hir, H.; Chakrabarti, S. A conserved structural element in the RNA helicase UPF1 regulates its catalytic activity in an isoform-specific manner (2018), Nucleic Acids Res., 46, 2648-2659 .
[Bobik 2017] Bobik, K.; McCray, T.N.; Ernest, B.; Fernandez, J.C.; Howell, K.A.; Lane, T.; Staton, M.; Burch-Smith, T.M. The chloroplast RNA helicase ISE2 is required for multiple chloroplast RNA processing steps in Arabidopsis thaliana (2017), Plant J., 91, 114-131 .
[Bennett 2018] Bennett, A.H.; ODonohue, M.F.; Gundry, S.R.; Chan, A.T.; Widrick, J.; Draper, I.; Chakraborty, A.; Zhou, Y.; Zon, L.I.; Gleizes, P.E.; Beggs, A.H.; Gupta, V.A. RNA helicase, DDX27 regulates skeletal muscle growth and regeneration by modulation of translational processes (2018), PLoS Genet., 14, e1007226 .
[Liu 2016] Liu, Y.; Tabata, D.; Imai, R. A cold-inducible DEAD-Box RNA helicase from Arabidopsis thaliana regulates plant growth and development under low temperature (2016), PLoS ONE, 11, e0154040 .
[Szappanos 2018] Szappanos, D.; Tschismarov, R.; Perlot, T.; Westermayer, S.; Fischer, K.; Platanitis, E.; Kallinger, F.; Novatchkova, M.; Lassnig, C.; Mueller, M.; Sexl, V.; Bennett, K.L.; Foong-Sobis, M.; Penninger, J.M.; Decker, T. The RNA helicase DDX3X is an essential mediator of innate antimicrobial immunity (2018), PLoS Pathog., 14, e1007397 .